Cholesterol biosynthesis pathway in vertebrates (adapted from Saloniemi et al
Mapping molluscan endocrinology: a systematic and critical appraisal. Konstantinos Panagiotidis, et al. Biol Rev Camb Philos Soc. 2025 Dec 16;101(2). PMC12965858, F10

Schematic representation of the cholesterol biosynthesis pathway in vertebrates (adapted from Saloniemi et al., 2012) which includes the conversion of sterols (lanosterol, 4‐methylzymosterone, 4‐α methylzymosterone, zymosterone, zymosterol, 7‐dehydrodesmosterol, lathosterol, desmosterol, 7‐dehydrocholesterol, cholesterol) and sterol‐related molecules (acetyl‐CoA, acetoacetyl‐CoA, β‐Hydroxy β‐methylglutaryl‐CoA (HMG‐CoA), mevalonate, farnesyl‐PP, squalene, cholestratriene) by related enzymes (HMGCS, 3‐hydroxy‐3‐methylglutaryl‐CoA synthase; FDFT1, farnesyl‐diphosphate farnesyltransferase 1; CYP51, cytochrome P450 family 51; HSD17B7, hydroxysteroid 17‐beta dehydrogenase 7; NSDHL, NAD(P)‐dependent steroid dehydrogenase‐like; DHCR24, 24‐dehydrocholesterol reductase; DHCR7, 7‐dehydrocholesterol reductase). Biomolecules included in our three data inventories are highlighted by colour according to the method used for their identification: black (biomolecules not part of the search strategy); grey (biomolecules that were part of the search strategy but were not identified); green (biomolecules identified in molluscs by a chemical assay); blue (biomolecules identified in molluscs at the DNA/RNA level). References included in this figure are listed in Appendix S7 (Section 3.8)

Automatic matches of the figure's words to Homo sapiens gene names (unchecked): HMGCR, HSD17B7, NSDHL, FDFT1, DHCR24, DHCR7
